Aminolevulinic Acid
Rattus norvegicus, Comparative Toxicogenomics Database, MeSH D000622

Aminolevulinic Acid analog results in increased activity of protein:
- Casp3, Casp9, Mapk1, Mapk3, Prkaa1 (PMID 20426806)
- Mmp2 (PMID 18806744)

Aminolevulinic Acid results in decreased activity of protein:
- Cat, Gpx1, Sod1 (PMID 12853123)
- Cs, Sod2 (PMID 1537718)

Aminolevulinic Acid results in decreased expression of protein:
- Mag, Mpz, Ndufb8, Pmp22 (PMID 18665889)

Aminolevulinic Acid results in increased activity of protein:
- Alad, Alas1, Hmox1 (PMID 12853123)

Interactions in context:
- Bilirubin inhibits the reaction [Aminolevulinic Acid results in increased activity of ALAD protein] (PMID 12853123)
- Bilirubin inhibits the reaction [Aminolevulinic Acid results in increased activity of ALAS1 protein] (PMID 12853123)
- 3-methyladenine inhibits the reaction [Aminolevulinic Acid analog results in increased activity of CASP3 protein] (PMID 20426806)
- 3-methyladenine inhibits the reaction [Aminolevulinic Acid analog results in increased activity of CASP9 protein] (PMID 20426806)
- Bilirubin inhibits the reaction [Aminolevulinic Acid results in decreased activity of CAT protein] (PMID 12853123)
- Bilirubin inhibits the reaction [Aminolevulinic Acid results in decreased activity of GPX1 protein] (PMID 12853123)
- Bilirubin inhibits the reaction [Aminolevulinic Acid results in increased activity of HMOX1 protein] (PMID 12853123)
- tin protoporphyrin IX inhibits the reaction [Aminolevulinic Acid results in increased activity of HMOX1 protein] (PMID 12853123)
- Chitosan inhibits the reaction [Aminolevulinic Acid analog results in increased activity of MMP2 protein] (PMID 18806744)
- Bilirubin inhibits the reaction [Aminolevulinic Acid results in decreased activity of SOD1 protein] (PMID 12853123)

Effects on cell and tissue processes:
- Aminolevulinic Acid results in decreased aerobic respiration, in Liver, Mitochondria, Liver (PMID 1537718)
- Aminolevulinic Acid results in decreased aerobic respiration, in Muscle, Skeletal, Mitochondria, Muscle (PMID 1537718)
- 3-methyladenine inhibits the reaction [Aminolevulinic Acid analog results in increased autophagy], in PC12 Cells (PMID 20426806)
- 3-methyladenine inhibits the reaction [Aminolevulinic Acid analog results in increased autophagy], in Lung, Cell Line, Tumor (PMID 20426806)
- Acetylcysteine inhibits the reaction [Aminolevulinic Acid analog results in increased autophagy], in Lung, Cell Line, Tumor (PMID 20426806)
- Acetylcysteine inhibits the reaction [Aminolevulinic Acid analog results in increased autophagy], in PC12 Cells (PMID 20426806)
- Aminolevulinic Acid analog results in increased autophagy, in Lung, Cell Line, Tumor (PMID 20426806)
- Aminolevulinic Acid analog results in increased autophagy, in PC12 Cells (PMID 20426806)
- dorsomorphin inhibits the reaction [Aminolevulinic Acid analog results in increased autophagy], in PC12 Cells (PMID 20426806)
- dorsomorphin inhibits the reaction [Aminolevulinic Acid analog results in increased autophagy], in Lung, Cell Line, Tumor (PMID 20426806)
- [pyrazolanthrone co-treated with SB 203580] inhibits the reaction [Aminolevulinic Acid analog results in increased autophagy], in PC12 Cells (PMID 20426806)
- [pyrazolanthrone co-treated with SB 203580] inhibits the reaction [Aminolevulinic Acid analog results in increased autophagy], in Lung, Cell Line, Tumor (PMID 20426806)
- pyrazolanthrone inhibits the reaction [Aminolevulinic Acid analog results in increased autophagy], in PC12 Cells (PMID 20426806)
- SB 203580 inhibits the reaction [Aminolevulinic Acid analog results in increased autophagy], in PC12 Cells (PMID 20426806)
- Aminolevulinic Acid analog results in increased cell death, in Peritoneum (PMID 12095508)
- Aminolevulinic Acid analog results in increased membrane lipid catabolic process (PMID 18806744)
- Aminolevulinic Acid results in increased negative regulation of glutathione biosynthetic process, in Liver (PMID 12853123)
- Bilirubin inhibits the reaction [Aminolevulinic Acid results in increased negative regulation of glutathione biosynthetic process], in Liver (PMID 12853123)
- Aminolevulinic Acid results in increased positive regulation of lipid catabolic process, in Liver (PMID 12853123)
- Bilirubin inhibits the reaction [Aminolevulinic Acid results in increased positive regulation of lipid catabolic process], in Liver (PMID 12853123)
- tin protoporphyrin IX inhibits the reaction [Aminolevulinic Acid results in increased positive regulation of lipid catabolic process], in Liver (PMID 12853123)
- Aminolevulinic Acid analog results in decreased regulation of mitochondrial membrane potential, in PC12 Cells (PMID 20426806)
- Aminolevulinic Acid affects response to muscle activity involved in regulation of muscle adaptation, in Muscle, Skeletal, Mitochondria, Muscle (PMID 1537718)
